Left side:
- nor-toralactone: CHEBI:146018; formula C14H10O5, charge 0; SMILES Cc1cc2cc3cc(O)cc(O)c3c(O)c2c(=O)o1
- S-adenosyl-L-methionine [S-adenosyl-L-methionine zwitterion]: CHEBI:59789; formula C15H23N6O5S, charge 1; SMILES C[S+](CC[C@H]([NH3+])C(=O)[O-])C[C@H]1O[C@@H](n2cnc3c(N)ncnc32)[C@H](O)[C@@H]1O
Right side:
- toralactone: CHEBI:78029; formula C15H12O5, charge 0; SMILES COc1cc(O)c2c(O)c3c(=O)oc(C)cc3cc2c1
- S-adenosyl-L-homocysteine [S-adenosyl-L-homocysteine zwitterion]: CHEBI:57856; formula C14H20N6O5S, charge 0; SMILES Nc1ncnc2c1ncn2[C@@H]1O[C@H](CSCC[C@H]([NH3+])C(=O)[O-])[C@@H](O)[C@H]1O
- H(+) [hydron]: CHEBI:15378; formula H, charge 1; SMILES [H+]
Reaction SMILES (left to right): CC1=CC2=CC3=C(C(O)=CC(O)=C3)C(O)=C2C(=O)O1.C[S+](CC[C@H]([NH3+])C(=O)[O-])C[C@H]1O[C@@H](N2C=NC3=C2N=CN=C3N)[C@H](O)[C@@H]1O>>COC1=CC2=C(C(O)=C1)C(O)=C1C(=O)OC(C)=CC1=C2.NC1=NC=NC2=C1N=CN2[C@@H]1O[C@H](CSCC[C@H]([NH3+])C(=O)[O-])[C@@H](O)[C@H]1O.[H+]
Status: approved, chemically balanced.

Enzymes curated in Swiss-Prot (3 proteins, 3 organisms):
- Cercospora nicotianae (Barn spot disease fungus): CTB3, Dual O-methyltransferase/FAD-dependent monooxygenase CTB3 (Q2I0M6; physiological direction left-to-right; experimental; PMID:26938470)
- Parastagonospora nodorum (strain SN15 / ATCC MYA-4574 / FGSC 10173) (Glume blotch fungus) (Phaeosphaeria nodorum): elcB, Dual O-methyltransferase/FAD-dependent monooxygenase elcB (Q0UI02; physiological direction left-to-right; experimental; PMID:30809363)
- Cercospora beticola (Sugarbeet leaf spot fungus): CTB3, Dual O-methyltransferase/FAD-dependent monooxygenase CTB3 (A0A2G5IC53; physiological direction left-to-right; by similarity)

Literature: PMID:30809363, PMID:26938470

These participants make up RHEA:62908: nor-toralactone + S-adenosyl-L-methionine = toralactone + S-adenosyl-L-homocysteine + H(+)
